MNXR203099: reaction in the MetaNetX namespace

Reaction: UDP (MNXM1102128) + 15-O-(beta-D-glucuronosyl)-(5Z,8Z,11Z,14Z)-eicosatetraenoate (MNXM1411641) + H(+) (MNXM1) = UDP-alpha-D-glucuronate (MNXM1104890) + 15-hydroxy-(5Z,8Z,11Z,13E)-eicosatetraenoate (MNXM734313)
Mass and charge balanced.

The same reaction in each source database:
- Rhea 79919: 15-hydroxy-(5Z,8Z,11Z,13E)-eicosatetraenoate + UDP-alpha-D-glucuronate = 15-O-(beta-D-glucuronosyl)-(5Z,8Z,11Z,14Z)-eicosatetraenoate + UDP + H(+)
